# GTSE1
Type: protein
Organism: Homo sapiens
Identifier: Q9NYZ3
Protein name: G2 and S phase-expressed protein 1

Curated causal relations that act on it:
PLK1 (Serine/threonine-protein kinase PLK1) up-regulates GTSE1 by phosphorylation at Ser435 (RSIRRRDsCLNSKTK).
  Evidence (PMID 20577264; Homo sapiens): In this study, we show that g2 and s-phase-expressed 1 (gtse1) protein, a negative regulator of p53, is required for g2 checkpoint recovery and that plk1 phosphorylation of gtse1 at ser 435 promotes its nuclear localization, and thus shuttles p53 out of the nucleus to lead to its degradation during the recovery.